Organism: Arabidopsis thaliana
EC: 1.14.14.107

Function
Catalyzes three successive oxidations of ent-kaurenoic acid giving gibberellin 12 (GA12), a key step in gibberellins (GAs) biosynthesis. GAs, which are involved many processes, including stem elongation, play a central role in plant development.

Reactions catalysed
ent-kaurenoate + NADPH + Hydrogen Ion + Oxygen => ent-7-α-hydroxykaurenoate + NADP + Water
ent-7-α-hydroxykaurenoate + NADPH + Hydrogen Ion + Oxygen => Gibberellin A12 7-aldehyde + NADP + 2 Water
Gibberellin A12 7-aldehyde + NADPH + Oxygen => Gibberellin A12 + NADP + Water
ent-kaurenoate + 3 Oxygen + 3 FMNH2 => 7-Hydroxy-kaurenoic acid + 4 Hydrogen Ion + 4 Water + 3 FMN
7-Hydroxy-kaurenoic acid + 3 Oxygen + 3 FMNH2 => Gibberellin A12 aldehyde + 4 Water + 3 FMN + 4 Hydrogen Ion
Gibberellin A12 aldehyde + 3 FMNH2 + 3 Oxygen => Gibberellin A12 + 4 Water + 4 Hydrogen Ion + 3 FMN

Enzyme or complex: ent-kaurenoate oxidase (Ent-kaurenoic acid oxidase 1, KAO1, UniProt O23051)